UMP biosynthesis via salvage pathway in Danio rerio (Zebrafish) (Brachydanio rerio)

Class: Pyrimidine metabolism

Sub-pathway: UMP from uridine
Step 1 of 1: Uridine-cytidine kinase 1, gene uck1, UniProt Q66I71, EC 2.7.1.48
  uridine + ATP = UMP + ADP + H(+) [RHEA:16825]
  cytidine + ATP = CMP + ADP + H(+) [RHEA:24674]
  Function: Phosphorylates uridine and cytidine to uridine monophosphate and cytidine monophosphate. Does not phosphorylate deoxyribonucleosides or purine ribonucleosides. Can use ATP or GTP as a phosphate donor.
  Evidence for the pathway: by similarity
Step 1 of 1: Uridine-cytidine kinase 2-A, gene uck2a, UniProt Q7SYM0, EC 2.7.1.48
  uridine + ATP = UMP + ADP + H(+) [RHEA:16825]
  cytidine + ATP = CMP + ADP + H(+) [RHEA:24674]
  Evidence for the pathway: by similarity
Step 1 of 1: Uridine-cytidine kinase 2-B, gene uck2b, UniProt Q7ZV79, EC 2.7.1.48
  uridine + ATP = UMP + ADP + H(+) [RHEA:16825]
  cytidine + ATP = CMP + ADP + H(+) [RHEA:24674]
  Evidence for the pathway: by similarity
